hsa-miR-635
Homo sapiens, miRTarBase

Content: experimentally tested microRNA to target interactions; genes are those of the organism named

Weak evidence from HITS-CLIP, PMID 19536157 (7):
NUP42, CUL4A, SLC30A10, CIAO1, MIDN, BASP1, APBA1

Weak evidence from HITS-CLIP, PMID 23313552 (4):
- B4GALT1 (beta-1,4-galactosyltransferase 1)
- TBC1D13 (TBC1 domain family member 13)
- IGF1R (insulin like growth factor 1 receptor)
- MNT (MAX network transcriptional repressor)

Weak evidence from HITS-CLIP, PMID 23824327 (20):
HM13, DRAXIN, SACK1D, EPB41, SLC1A5, NCS1, SERPING1, NUP93, LINC00632, PRR11, NAA15, TIMELESS, TRPM7, RAP2B, HTRA1, ZKSCAN3, CHST3, ZNF490, LAX1, ELAVL3

Weak evidence from HITS-CLIP, PMID 27418678 (1):
PCNP

Weak evidence from HITS-CLIP, PMID 28735896 (1):
KREMEN1

Weak evidence from PAR-CLIP, PMID 20371350 (2):
- AP3S2 (adaptor related protein complex 3 subunit sigma 2)
- ARPIN-AP3S2 (ARPIN-AP3S2 readthrough)

Weak evidence from PAR-CLIP, PMID 21572407 (2):
IFNAR2, CNNM2

Weak evidence from PAR-CLIP, PMID 22012620 (5):
- MTRNR2L7 (MT-RNR2 like 7 (pseudogene))
- POF1B (POF1B actin binding protein)
- MTRNR2L3 (MT-RNR2 like 3 (pseudogene))
- MTRNR2L11 (MT-RNR2 like 11 (pseudogene))
- MTRNR2L10 (MT-RNR2 like 10 (pseudogene))

Weak evidence from PAR-CLIP, PMID 22100165 (1):
GTPBP4

Weak evidence from PAR-CLIP, PMID 22291592 (1):
SEMA7A

Weak evidence from PAR-CLIP, PMID 23592263 (4):
CELF1, KLHL28, MTFMT, SUMF2

Weak evidence from PAR-CLIP, PMID 24398324 (1):
USP14

Weak evidence from PAR-CLIP, PMID 26701625 (5):
AKT1S1, ARHGDIA, EMC10, MAP2K7, TMEM51

Weak evidence from PAR-CLIP, PMID 27292025 (1):
PAICS
